# (2S)-Methylsuccinyl-CoA
KEGG compound C18324
Also called: Methylsuccinyl-CoA; Methylsuccinyl-coenzyme A

Properties
Formula: C26H42N7O19P3S
Exact mass: 881.1469
Mol weight: 881.64

Reactions
(2R)-Ethylmalonyl-CoA <=> (2S)-Methylsuccinyl-CoA (R09292, EC 5.4.99.63)
(2S)-Methylsuccinyl-CoA + Electron-transferring flavoprotein <=> 2-Methylfumaryl-CoA + Reduced electron-transferring flavoprotein (R09293, EC 1.3.8.12)

Pathways
Glyoxylate and dicarboxylate metabolism (map00630)
Metabolic pathways (map01100)
Microbial metabolism in diverse environments (map01120)
Carbon metabolism (map01200)

Modules
Ethylmalonyl pathway (M00373)

Cross-references
PubChem: 103061505
PDB-CCD: ZKK[PDBj]
